MNXR183499: primary alcohol:cytochrome cL oxidoreductase

Reaction: an aldehyde + 2 Reduced cytochrome cL = 1-Alcohol + 2 an oxidized cytochrome cL
Not balanced or not checked.
Compounds:
- an aldehyde (MNXM277; chebi:17478), CHO*, charge 0, SMILES [*]C=O
- Reduced cytochrome cL (MNXM726786; seedM:cpd19500)
- 1-Alcohol (MNXM730357; seedM:cpd00195), CH3O*, charge 0, SMILES [*]C([H])([H])O[H]
- an oxidized cytochrome cL (MNXM8480; metacycM:Cytochromes-CL-Ox), H3Fe*, charge 3, SMILES [H][*]([H])([H])[Fe+3]

The same reaction in each source database:
- ModelSEED rxn40449 (primary alcohol:cytochrome cL oxidoreductase): 1-Alcohol + 2 Cytochrome cL = 2 H+ + RCHO + 2 Reduced cytochrome cL
